TWIST2: pathway-derived functional interactions
Reactome functional interaction network. Organism: Homo sapiens.

TWIST2 is acted on by [expression control] CTCF, GABPA, NANOG, RAD21.
TWIST2 is functionally linked, without direction, to [same complex, shared input] RUNX2.